Enzyme: codeine 3-O-demethylase
EC 1.14.11.32
Class: Oxidoreductases > Acting on paired donors, with incorporation or reduction of molecular oxygen > With 2-oxoglutarate as one donor, and incorporation of one atom of oxygen into each donor
Systematic name: codeine,2-oxoglutarate:oxygen oxidoreductase (3-O-demethylating)
Also called: codeine O-demethylase; CODM

Reaction
codeine + 2-oxoglutarate + O2 = morphine + formaldehyde + succinate + CO2

Reactions in KEGG
Thebaine + 2-Oxoglutarate + Oxygen <=> Oripavine + Formaldehyde + Succinate + CO2 (R05127)
Codeine + 2-Oxoglutarate + Oxygen <=> Morphine + Formaldehyde + Succinate + CO2 (R09402)

Substrates
codeine; 2-oxoglutarate; O2

Products
morphine; formaldehyde; succinate; CO2

Pathways
Isoquinoline alkaloid biosynthesis (map00950)
Metabolic pathways (map01100)
Biosynthesis of secondary metabolites (map01110)

Comment
Requires Fe2+. Catalyses a step in morphine biosynthesis. The enzyme also catalyses the 3-O-demethylation of thebaine to oripavine, with lower efficiency.

Orthologs
codeine 3-O-demethylase (CODM, K14975)

History
EC 1.14.11.32 created 2010

References
Hagel JM and Facchini PJ. Dioxygenases catalyze the O-demethylation steps of morphine biosynthesis in opium poppy. Nat Chem Biol 6:273-5 (2010) PMID:20228795
